SPHK1
Organism: Homo sapiens
Identifier: Q9NYA1
Protein name: Sphingosine kinase 1

Regulation collected from pathway and interaction resources:
- MAPK3 (Mitogen-activated protein kinase 3) activates SPHK1 [Kinexus, PhosphoSite, SIGNOR, iPTMnet; PMID 16522638, 14532121, 15623571, 16243846, 18852266, 19830907, 19914200, 21075214]
- CTSB (Cathepsin B) activates SPHK1 [HPRD, SPIKE, Wang; PMID 15710602, 17064696]
- MAPK1 (Mitogen-activated protein kinase 1) activates SPHK1 [Kinexus, PhosphoSite, SIGNOR, iPTMnet; PMID 16522638, 14532121]
- PPP2CA (Serine/threonine-protein phosphatase 2A catalytic subunit alpha isoform) acts on SPHK1 [DEPOD, Kinexus; PMID 18852266, 16522638]
- CTNND2 (Catenin delta-2) activates SPHK1 [HPRD, Wang; PMID 15193146]
- EIF2AK2 (Interferon-induced, double-stranded RNA-activated protein kinase) activates SPHK1 [REACH, SIGNOR; PMID 32801355]
- FHL2 (Four and a half LIM domains protein 2) inhibits SPHK1 [Lit-BM-17, SIGNOR, SPIKE; PMID 16888242]
- FLNA (Filamin-A) activates SPHK1 [SPIKE; PMID 18644866]
- LYN (Tyrosine-protein kinase Lyn) activates SPHK1 [HPRD, Wang; PMID 16316995]
- PDGFRA (Platelet-derived growth factor receptor alpha) activates SPHK1 [Sparser, Wang; PMID 21707493]
- PPP2CB (Serine/threonine-protein phosphatase 2A catalytic subunit beta isoform) acts on SPHK1 [DEPOD; PMID 18852266]
- RPS6KC1 (Inactive ribosomal protein S6 kinase delta-1) activates SPHK1 [HPRD, PhosphoPoint, SIGNOR; PMID 12077123]
- SPHKAP (A-kinase anchor protein SPHKAP) inhibits SPHK1 [HPRD, IntAct, SPIKE, Wang; PMID 12080051]
- TNF (Tumor necrosis factor) activates SPHK1 [REACH, Wang; PMID 20156522]
- Signalling regulators without a cited paper, each activates SPHK1: ABL1, FCER1A, FCER1G, HGF, MS4A2, PDGFA, PDGFB, PDGFD, PDGFRB, PLD1, PLD2, PRKCG, SYK, TGFB2, VEGFA [Wang]; PRKCA, PRKCB [Reactome, Wang]
- FOSB+JUN complex induces transcription of SPHK1 [ExTRI, GEREDB, NTNU.Curated; PMID 19074142, 24342046]
- FOSB+JUNB complex induces transcription of SPHK1 [ExTRI, GEREDB, NTNU.Curated; PMID 19074142, 24342046]
- FOSB+JUND complex induces transcription of SPHK1 [ExTRI, GEREDB, NTNU.Curated; PMID 19074142, 24342046]
- FOSL1+JUN complex induces transcription of SPHK1 [ExTRI, GEREDB, NTNU.Curated; PMID 19074142, 24342046]
- FOSL1+JUNB complex induces transcription of SPHK1 [ExTRI, GEREDB, NTNU.Curated; PMID 19074142, 24342046]
- FOSL1+JUND complex induces transcription of SPHK1 [ExTRI, GEREDB, NTNU.Curated; PMID 19074142, 24342046]
- FOSL2+JUN complex induces transcription of SPHK1 [ExTRI, GEREDB, NTNU.Curated; PMID 19074142, 24342046]
- FOSL2+JUNB complex induces transcription of SPHK1 [ExTRI, GEREDB, NTNU.Curated; PMID 19074142, 24342046]
- FOSL2+JUND complex induces transcription of SPHK1 [ExTRI, GEREDB, NTNU.Curated; PMID 19074142, 24342046]
- FOS+JUN complex induces transcription of SPHK1 [ExTRI, GEREDB, NTNU.Curated; PMID 19074142, 24342046]
- FOS+JUNB complex induces transcription of SPHK1 [ExTRI, GEREDB, NTNU.Curated; PMID 19074142, 24342046]
- FOS+JUND complex induces transcription of SPHK1 [ExTRI, GEREDB, NTNU.Curated; PMID 19074142, 24342046]
- HIF1A (Hypoxia-inducible factor 1-alpha) induces transcription of SPHK1 [DoRothEA-A, ExTRI, HTRIdb, JASPAR, TFe, DoRothEA confidence A; PMID 18055454, 19828020]
- JUN complex induces transcription of SPHK1 [ExTRI, GEREDB, NTNU.Curated; PMID 19074142, 24342046]
- JUN (Transcription factor Jun) induces transcription of SPHK1 [ExTRI, GEREDB, NTNU.Curated; PMID 19074142, 24342046]
- JUNB complex induces transcription of SPHK1 [ExTRI, GEREDB, NTNU.Curated; PMID 19074142, 24342046]
- JUNB+JUND complex induces transcription of SPHK1 [ExTRI, GEREDB, NTNU.Curated; PMID 19074142, 24342046]
- JUND complex induces transcription of SPHK1 [ExTRI, GEREDB, NTNU.Curated; PMID 19074142, 24342046]
- JUN+JUNB complex induces transcription of SPHK1 [ExTRI, GEREDB, NTNU.Curated; PMID 19074142, 24342046]
- JUN+JUND complex induces transcription of SPHK1 [ExTRI, GEREDB, NTNU.Curated; PMID 19074142, 24342046]
- AR (Androgen receptor) regulates transcription of SPHK1 [HTRIdb; PMID 20610535]
- BTG2 (Protein BTG2) induces transcription of SPHK1 [TRRUST; PMID 16516161]
- E2F4 (Transcription factor E2F4) regulates transcription of SPHK1 [HTRIdb; PMID 17531812]
- EP300 (Histone acetyltransferase p300) induces transcription of SPHK1 [ENCODE-distal, ENCODE-proximal, IntAct; PMID 24759103]
- EPAS1 (Endothelial PAS domain-containing protein 1) induces transcription of SPHK1 [ExTRI, HOCOMOCO, TFe, DoRothEA confidence A; PMID 18055454]
- FOS (Protein c-Fos) induces transcription of SPHK1 [ExTRI, NTNU.Curated; PMID 24342046]
- KLF14 (Krueppel-like factor 14) induces transcription of SPHK1 [SIGNOR; PMID 24759103]
- PPARA (Peroxisome proliferator-activated receptor alpha) induces transcription of SPHK1 [ExTRI, NTNU.Curated; PMID 23766515]
- hsa-miR-124-3p targets the mRNA of SPHK1 [miRTarBase; PMID 22450659, 28212569, 28386327]
- hsa-miR-506 targets the mRNA of SPHK1 [miRTarBase; PMID 26549227, 27065335]
- hsa-miR-103-2*;hsa-miR-103a-2* targets the mRNA of SPHK1 [miRTarBase; PMID 31652455]
- hsa-miR-125b targets the mRNA of SPHK1 [miRTarBase; PMID 26807182]
- hsa-miR-659-3p targets the mRNA of SPHK1 [miRTarBase; PMID 27725903]
- hsa-miR-6862-3p targets the mRNA of SPHK1 [miRTarBase; PMID 33414358]
- Dephosphorylation at Ser225 by PPP2CA [DEPOD; PMID 18852266]; PPP2CB [DEPOD; PMID 18852266]
- Phosphorylation at Ser225 by EIF2AK2 [REACH, SIGNOR; PMID 32801355]; MAPK3 [PhosphoSite, SIGNOR; PMID 14532121]; MAPK1 [PhosphoSite, SIGNOR; PMID 14532121]
- Phosphorylation at Ser311 by MAPK3 [KEA, PhosphoSite; PMID 16522638]; MAPK1 [KEA, PhosphoSite; PMID 16522638]; PPP2CA [KEA; PMID 16522638]
- Binding partners, no direction known: ASAH1 [Cui2007, Wang]; FYN [HPRD, SPIKE; PMID 16316995, 17145710]; TRAF2 [HPRD, SPIKE; PMID 11777919, 16713569]; TRAF6 [HPRD, InnateDB, SPIKE; PMID 17124500, 24464131]

Intercellular roles and location: intracellular, plasma membrane, receptor, transmembrane
NetPath pathways: Advanced glycation end-products (AGE/RAGE); Fibroblast growth factor-1 (FGF1); Tumor necrosis factor (TNF) alpha